HMGA1: innate immunity interactions
Curated in InnateDB. Organism: Homo sapiens.

CEBPB interacts with HMGA1 (physical association). affinity chromatography technology, PMID 12665574; anti bait coimmunoprecipitation, PMID 12665574; anti bait coimmunoprecipitation, hepatocyte, hepatoma cell line, PMID 22745191
CSF2 physically interacts with HMGA1 (physical interaction; CSF2 dna). electrophoretic mobility supershift assay, PMID 8934574
Complex of 3 interactors (physical association; IL2RA dna). electrophoretic mobility supershift assay, T cell, peripheral blood mononuclear cell, PMID 7862168
ELF1 physically interacts with HMGA1 (physical interaction). affinity chromatography technology, PMID 7862168; pull down, PMID 7862168
HMGA1 interacts with CDK2 (physical association). coimmunoprecipitation, embryonic stem cell line, PMID 21319273; affinity chromatography technology, PMID 21319273
HMGA1 interacts with SP1 (physical association). affinity chromatography technology, PMID 20335021; affinity chromatography technology, PMID 12665574; anti bait coimmunoprecipitation, PMID 12665574; anti bait coimmunoprecipitation, hepatocyte, hepatoma cell line, PMID 22745191
HNF1A interacts with HMGA1 (physical association). anti bait coimmunoprecipitation, hepatocyte, hepatoma cell line, PMID 22745191
IFNB1 physically interacts with HMGA1 (physical interaction; IFNB1 dna). electrophoretic mobility supershift assay, PMID 8934574
IGFBP1 interacts with HMGA1 (physical association; IGFBP1 dna). unspecified method, PMID 9322942; chromatin immunoprecipitation assay, hepatocyte, hepatoma cell line, PMID 22745191
IGFBP3 interacts with HMGA1 (physical association; IGFBP3 dna). chromatin immunoprecipitation assay, hepatocyte, hepatoma cell line, PMID 22745191
IL2 physically interacts with HMGA1 (physical interaction; IL2 dna). electrophoretic mobility supershift assay, PMID 8934574
IL2RA physically interacts with HMGA1 (physical interaction; IL2RA dna). electrophoretic mobility supershift assay, T cell, peripheral blood mononuclear cell, PMID 7862168
Ubiquitination reaction involving HMGA1 and UBB (ubiquitination reaction). ubiquitinase assay, T cell, T-lymphocyte cell line, PMID 24816145